Organism: Canis lupus familiaris (Dog) (Canis familiaris)

Member: 3 beta-hydroxysteroid dehydrogenase/Delta 5-->4-isomerase, gene HSD3B, UniProt Q5IFP1, EC 1.1.1.145, 5.3.3.1
  a 3beta-hydroxy-Delta(5)-steroid + NAD(+) = a 3-oxo-Delta(5)-steroid + NADH + H(+) [RHEA:24076]
  a 3-oxo-Delta(5)-steroid = a 3-oxo-Delta(4)-steroid [RHEA:14709]
  Location: Endoplasmic reticulum membrane; Single-pass membrane protein. Mitochondrion membrane; Single-pass membrane protein
  Function: 3-beta-HSD is a bifunctional enzyme, that catalyzes the oxidative conversion of Delta(5)-ene-3-beta-hydroxy steroid, and the oxidative conversion of ketosteroids. The 3-beta-HSD enzymatic system plays a crucial role in the biosynthesis of all classes of hormonal steroids (By similarity).

Pathway: steroid biosynthesis (lipid metabolism) in Canis lupus familiaris (Dog) (Canis familiaris).
